LG 100754
Mus musculus, Comparative Toxicogenomics Database, MeSH C101596

Interactions in context:
- [[Dexamethasone co-treated with INS protein co-treated with 1-Methyl-3-isobutylxanthine] co-treated with LG 100754] results in increased expression of SLC27A1 mRNA (PMID 10777552)
- [Dexamethasone co-treated with INS protein co-treated with 1-Methyl-3-isobutylxanthine] results in increased susceptibility to LG 100754 (PMID 10777552)

Effects on cell and tissue processes:
- LG 100754 promotes the reaction [[[Dexamethasone co-treated with 1-Methyl-3-isobutylxanthine co-treated with INS1 protein] affects cellular lipid metabolic process] which results in increased abundance of Lipids], in Skull, Bone Marrow, Stromal Cells, Cell Line (PMID 34323617)
